ER Stress Negatively Modulates the Expression of the miR-199a/214 Cluster to Regulates Tumor Survival and Progression in Human Hepatocellular Cancer
ER Stress Negatively Modulates the Expression of the miR-199a/214 Cluster to Regulates Tumor Survival and Progression in Human Hepatocellular Cancer. Quanlu Duan, et al. PLoS One. 2012;7(2):e31518. PMC3281082, F7

The miR-214/XBP-1 pathway was shown in this work, while miR-199a-3p/mTOR and miR-199a-5p/DDR1 pathways were reported by other studies.

Automatic matches of the figure's words to Homo sapiens gene names (unchecked): NDUFA13, DDR1, MTOR, MIR199A2
